Reaction: beta-D-galactose (MNXM112) = D-Galactose (MNXM1364488)
Mass and charge balanced.
Compounds:
- beta-D-galactose (MNXM112; chebi:27667), C6H12O6, charge 0, SMILES OC[C@H]1O[C@@H](O)[C@H](O)[C@@H](O)[C@H]1O
- D-Galactose (MNXM1364488; biggM:gal), C6H12O6, charge 0, SMILES OC[C@H]1O[C@H](O)[C@H](O)[C@@H](O)[C@H]1O

The same reaction in each source database:
- BiGG: D-Galactose = Beta D-Galactose

Names: Aldose 1-epimerase (galactose); Aldose-1-epimerase; aldose 1-epimerase
EC numbers: 5.1.3.3 (aldose 1-epimerase)
Source identifiers: BiGG GALM2, BiGG GALM2pp
MetaNetX MNXR198308
